Relations of Homo sapiens PLA2G4F in Comparative Toxicogenomics Database, through Pathway Commons
This database curates links between chemicals and genes. Its gene-to-gene pairs are inferred by rule, often only because both genes are linked to the same chemical, so the cited papers may not show a direct effect.

PLA2G4F has its expression controlled by TP53 [PMID 19946333].
PLA2G4F is affected by Arsenic [PMID 32525701]; Lactic Acid [PMID 30851411]; aflatoxin B1 [PMID 27153756]; aristolochic acid A [PMID 33212167]; ethylparaben [PMID 37690743]; fulvestrant [PMID 31601247]; leflunomide [PMID 28988120]; sodium arsenite [PMID 34032870]; triclosan [PMID 30510588]; urethane [PMID 28818685]; valproic acid [PMID 29154799]; zoledronic acid [PMID 24714768].